MNXR102349: Phosphatidate phosphatase (n-C14:1)

Reaction: H(+) (MNXM1) + 1,2-Diacyl-sn-glycerol (ditetradec-7-enoyl, n-C14:1) (MNXM4940) + phosphate (MNXM9) = 1,2-ditetradec-7-enoyl-sn-glycerol 3-phosphate (MNXM90512) + H2O (WATER)
Mass and charge balanced.
Compounds:
- H(+) (MNXM1; mnx:PROTON), H, charge 1, SMILES [H+]
- 1,2-Diacyl-sn-glycerol (ditetradec-7-enoyl, n-C14:1) (MNXM4940; biggM:12dgr141), C31H56O5, charge 0, SMILES CCCCCCC=CCCCCCC(=O)OCC(CO)OC(=O)CCCCCC=CCCCCCC
- phosphate (MNXM9; chebi:43474), HO4P, charge -2, SMILES [H]OP(=O)([O-])[O-]
- 1,2-ditetradec-7-enoyl-sn-glycerol 3-phosphate (MNXM90512; biggM:pa141), C31H56O8P, charge -1, SMILES CCCCCCC=CCCCCCC(=O)OCC(COP(=O)([O-])O)OC(=O)CCCCCC=CCCCCCC
- H2O (WATER; mnx:WATER), H2O, charge 0, SMILES [H]O[H]
EC numbers: 3.1.3.4 (phosphatidate phosphatase)

The same reaction in each source database:
- BiGG PAPA141 (Phosphatidate phosphatase (n-C14:1)): 1,2-Diacyl-sn-glycerol (ditetradec-7-enoyl, n-C14:1) + Phosphate = H2O H2O + 1,2-ditetradec-7-enoyl-sn-glycerol 3-phosphate
- BiGG PAPA141pp (Phosphatidate phosphatase (periplasmic, n-C14:1)): 1,2-Diacyl-sn-glycerol (ditetradec-7-enoyl, n-C14:1) + Phosphate = H2O H2O + 1,2-ditetradec-7-enoyl-sn-glycerol 3-phosphate
- ModelSEED rxn09064 (Phosphatidate phosphatase (periplasmic, n-C14:1); PAPA141pp; Phosphatidate phosphatase (n-C14:1)): H2O + 1,2-ditetradec-7-enoyl-sn-glycerol 3-phosphate = Phosphate + H+ + 1,2-Diacyl-sn-glycerol ditetradec-7-enoyl
- ModelSEED rxn39052 (Phosphatidate phosphatase (n-C14:1); PAPA141): H2O + 1,2-ditetradec-7-enoyl-sn-glycerol 3-phosphate = Phosphate + H+ + 1,2-Diacyl-sn-glycerol ditetradec-7-enoyl
